Polycomb and trithorax proteins regulate chromatin structure and gene expression
Transcriptional Response of Polycomb Group Genes to Status Epilepticus in Mice is Modified by Prior Exposure to Epileptic Preconditioning. James P. Reynolds, et al. Front Neurol. 2015;6:46. PMC4354380, F1

Polycomb and trithorax proteins regulate chromatin structure and gene expression. Cartoon shows polycomb protein complex organization in relation to transcription. PcG proteins regulate chromatin structure through histone tail methylation and other post-translational modifications. PcG proteins often localize about discrete genetic elements with the functionally antagonist trithorax proteins, a diverse group of transcriptional activators, to yield a bivalent, “primed” state that is amenable to rapid alteration in response to signaling events. Ancillary DNA-binding proteins, such as YY1 of the Pho Repressive Complex, aid recruitment of PRC1 and PRC2 to target genes. They also interact with other DNA and chromatin modifiers, including DNMTs, histone deacetylases, histone acetyltransferases, and the Jarid pathway proteins. H2A and H3, histone 2A and histone 3; Me, methyl group; PRC, polycomb repressive complex; Ubq, ubiquitin.

Text mining of the figure suggests these Homo sapiens genes: PRC1, YY2, SIRT1
